Seq2Hybrid predicts Dityromycin BGC
Interpretable adenylation domain specificity prediction using protein language models. Abhinav K. Adduri, et al. bioRxiv. 2025 Jan 18;NA(NA). PMC11761653, F7

a) The predicted biosynthetic pathway for Dityromycin. DtyH, DtyJ, and DtyK are all cytochrome p450 enzymes, and are likely responsible for hydroxylation and cross-linkage of the Tyrocine residues. DtyA and DtyB are 2-oxo-acid dehydrogenases and enoyl-CoA hydratases, respectively, and in conjunction with the p450 enzymes, are likely responsible for the modification of Isoleucine to E-2-amino-3-hydroxymethyl-4,5-epoxy-α,β-dehydropentanoic acid. DtyL is a methyltransferase that methylates one of the Tyrosine residues. b) Paired mass spectrometry data for this molecule was obtained from Streptomyces kasugaensis NBRC 13851. c) Annotated mass fragments providing evidence that this molecule, or an isomer, is present in the biological sample
